L-amino-aicd:NAD+ oxidoreductase (deaminating)
KEGG reaction R01258

[Equation]
L-Amino acid + NAD+ + H2O <=> 2-Oxo acid + Ammonia + NADH + H+

[Compounds]
  H2O (C00001, H2O)
  NAD+ (C00003, C21H28N7O14P2)
  NADH (C00004, C21H29N7O14P2)
  Ammonia (C00014, NH3)
  H+ (C00080, H)
  L-Amino acid (C00151, C2H4NO2R)
  2-Oxo acid (C00161, C2HO3R)

[Substrate-product pairs]
  NAD+ / NADH (RC00001)
  L-Amino acid / 2-Oxo acid (RC00025)

[Enzymes]
  L-amino-acid dehydrogenase (EC 1.4.1.5)

[Cross-references]
  RHEA: 10399
